Reaction: H+ + NADPH + 4-Methoxyphenylglyoxal <-> NADP+ + 4-Methoxybenzoyl methanol (SABIO-RK)

Homo sapiens: aldehyde reductase (EC 1.1.1.21).
  H+ + 4-Methoxyphenylglyoxal + NADPH => NADP+ + 4-Methoxybenzoyl methanol; rate law Sequential ordered Bi Bi; recombinant; pH 7, 25 °C; Km(4-Methoxyphenylglyoxal) 2e-06 M, concentration(NADPH) 0.0001 M, kcat 0.75 s^-1, kcat/Km(4-Methoxyphenylglyoxal) 3.833e+05 M^-1 s^-1